Automatic matches of the figure's words to Homo sapiens gene names (unchecked): CD28, CD4, EGFR, CDA

Caption: Nanoparticles proposed for immunotherapy. Some nanoparticles proposed for immunotherapy are pointed out here comprising organic/inorganic nanoparticles composed by lipid membranes and Calcium-Phosphate (CaP) for dual-targeted therapy using a small interfering RNA (siRNA) against immune checkpoint ligand PD-L1 and the plasmid DNA (pDNA) encoding immunostimulatory cytokine IL-2. Gold nanoparticles coated with antibodies such as cetuximab inhibit the proliferative downstream pathway PI3K/Akt/mTOR axis (—) due to EGFR blocking. Polymeric nanoparticles and core/shell nanoparticles can carry an anti-CTLA-4 siRNA or anti PD-1 antibodies increasing the percentage (+++) of effector CD4+ T cells and CD8+ T cells. Liposome-like nanoparticles carry immunotherapy drugs such as Gemcitabine (GEM) and Paclitaxel (PTX) working as drug delivery system. Figure generated using Biorender (https://biorender.com).
Paper: The role of T-cells in head and neck squamous cell carcinoma: From immunity to immunotherapy. Marcos Paulo S. Damasio, et al. Front Oncol. 2022;12:1021609. PMC9632296, F5
Pathway figure: T-cells in head and neck squamous cell carcinoma: From immunity to immunotherapy
